Reaction: H+ + NADPH + 4-Phospho-L-malate <-> Phosphate + NADP+ + 2-Hydroxy-4-oxobutanoic acid (SABIO-RK)
MetaNetX Reaction: MNXR173021

Bacillus subtilis: aspartate-semialdehyde dehydrogenase (EC 1.2.1.11).
  - NADPH + 4-Phospho-L-malate + H+ => Phosphate + NADP+ + 2-Hydroxy-4-oxobutanoic acid; recombinant; pH 7, 37 °C; kcat 0.04 ± 0.003 s^-1, concentration(NADPH) 0.0002 M
Escherichia coli: aspartate-semialdehyde dehydrogenase (EC 1.2.1.11).
  - NADPH + H+ + 4-Phospho-L-malate => 2-Hydroxy-4-oxobutanoic acid + NADP+ + Phosphate; recombinant; pH 7, 37 °C; kcat 0.13 ± 0.017 s^-1, concentration(NADPH) 0.0002 M
  - NADPH + H+ + 4-Phospho-L-malate => NADP+ + Phosphate + 2-Hydroxy-4-oxobutanoic acid; recombinant; pH 7, 37 °C; concentration(NADPH) 0.0002 M, kcat 0.13 ± 0.017 s^-1
Methanocaldococcus jannaschii: aspartate-semialdehyde dehydrogenase (EC 1.2.1.11).
  - 4-Phospho-L-malate + H+ + NADPH => 2-Hydroxy-4-oxobutanoic acid + Phosphate + NADP+; recombinant; pH 7, 37 °C; kcat 0.04 ± 0.005 s^-1, concentration(NADPH) 0.0002 M